Cisplatin (part 27 of 34)
Homo sapiens, Comparative Toxicogenomics Database, MeSH D002945

- AMBRA1 protein affects the reaction [Cisplatin results in increased autophagy], in Ovary, Cell Line, Tumor (PMID 26763392)
- Chloroquine inhibits the reaction [Cisplatin results in increased autophagy], in Hep G2 Cells (PMID 30550853)
- Cisplatin affects autophagy, in A549 Cells (PMID 32562082)
- Cisplatin results in increased autophagy, in HeLa Cells (PMID 26201060)
- Cisplatin results in increased autophagy, in Ovary, Cell Line, Tumor (PMID 26763392)
- Cisplatin results in increased autophagy, in Hep G2 Cells (PMID 30550853)
- Cisplatin results in increased autophagy, in Lung, Cell Line, Tumor (PMID 36070022)
- Cisplatin results in increased autophagy, in Kidney Tubules, Proximal, Cell Line, Transformed (PMID 39182635)
- [Cisplatin results in increased autophagy] which results in increased release from viral latency, in Hep G2 Cells (PMID 30550853)
- MAPK8 protein affects the reaction [Cisplatin results in increased autophagy], in Hep G2 Cells (PMID 30550853)
- [Melatonin co-treated with Cisplatin] results in increased autophagy, in Hep G2 Cells (PMID 24799992)
- [MIR20A mRNA affects the susceptibility to Cisplatin] which affects autophagy, in Ovary, Cell Line, Tumor (PMID 34990753)
- MK 2206 promotes the reaction [Cisplatin results in increased autophagy], in Hep G2 Cells (PMID 30550853)
- [NNT protein inhibits the reaction [NNT protein modified form results in decreased susceptibility to Cisplatin]] which results in decreased autophagy, in A549 Cells (PMID 36336710)
- Cisplatin results in decreased benzene-containing compound metabolic process, in HCT116 Cells (PMID 29471073)
- [Cisplatin results in decreased benzene-containing compound metabolic process] which results in decreased chemical synthesis of benzo(a)pyrene 7,8-dihydrodiol, in HCT116 Cells (PMID 29471073)
- calpeptin inhibits the reaction [Cisplatin results in increased calcium-dependent cysteine-type endopeptidase activity], in Esophagus, Cell Line, Tumor (PMID 35525317)
- CAPN1 protein affects the reaction [Cisplatin results in increased calcium-dependent cysteine-type endopeptidase activity], in Esophagus, Cell Line, Tumor (PMID 35525317)
- CAPN2 protein affects the reaction [Cisplatin results in increased calcium-dependent cysteine-type endopeptidase activity], in Esophagus, Cell Line, Tumor (PMID 35525317)
- Cisplatin results in increased calcium-dependent cysteine-type endopeptidase activity, in Esophagus, Cell Line, Tumor (PMID 35525317)
- PD 150606 inhibits the reaction [Cisplatin results in increased calcium-dependent cysteine-type endopeptidase activity], in Esophagus, Cell Line, Tumor (PMID 35525317)
- Celecoxib promotes the reaction [Cisplatin results in decreased cell aggregation], in Bronchi, Neuroendocrine Cells, Cell Line, Tumor (PMID 33785417)
- Celecoxib promotes the reaction [Cisplatin results in decreased cell aggregation], in A549 Cells (PMID 33785417)
- Cisplatin results in increased cell aggregation, in Tongue, Cell Line, Tumor (PMID 30143678)
- Cisplatin results in increased cell aggregation, in Bronchi, Neuroendocrine Cells, Cell Line, Tumor, Spheroids, Cellular (PMID 33785417)
- Cisplatin results in increased cell aggregation, in A549 Cells, Spheroids, Cellular (PMID 33785417)
- Diclofenac promotes the reaction [Cisplatin results in decreased cell aggregation], in Bronchi, Neuroendocrine Cells, Cell Line, Tumor, Spheroids, Cellular (PMID 33785417)
- Diclofenac promotes the reaction [Cisplatin results in decreased cell aggregation], in A549 Cells, Spheroids, Cellular (PMID 33785417)
- Flufenamic Acid promotes the reaction [Cisplatin results in decreased cell aggregation], in Bronchi, Neuroendocrine Cells, Cell Line, Tumor, Spheroids, Cellular (PMID 33785417)
- Flufenamic Acid promotes the reaction [Cisplatin results in decreased cell aggregation], in A549 Cells, Spheroids, Cellular (PMID 33785417)
- Indomethacin promotes the reaction [Cisplatin results in decreased cell aggregation], in Bronchi, Neuroendocrine Cells, Cell Line, Tumor, Spheroids, Cellular (PMID 33785417)
- Mefenamic Acid inhibits the reaction [Cisplatin results in decreased cell aggregation], in A549 Cells, Spheroids, Cellular (PMID 33785417)
- Mefenamic Acid inhibits the reaction [Cisplatin results in decreased cell aggregation], in Bronchi, Neuroendocrine Cells, Cell Line, Tumor, Spheroids, Cellular (PMID 33785417)
- Niclosamide inhibits the reaction [Cisplatin results in increased cell aggregation], in Tongue, Cell Line, Tumor (PMID 30143678)
- acetyl-11-ketoboswellic acid promotes the reaction [Cisplatin results in decreased cell-cell adhesion], in A549 Cells, Spheroids, Cellular (PMID 32562082)
- Cisplatin results in decreased cell-cell adhesion, in A549 Cells, Spheroids, Cellular (PMID 32562082)
- COMMD7 protein promotes the reaction [[[LINC00852 mRNA results in increased cell-cell signaling via exosome] which results in increased uptake of LINC00852 mRNA] which results in decreased susceptibility to Cisplatin], in Stomach, Cell Line, Tumor (PMID 35088190)
- COMMD7 protein promotes the reaction [[[[LINC00852 mRNA results in increased cell-cell signaling via exosome] which results in increased uptake of LINC00852 mRNA] which results in decreased susceptibility to Cisplatin] which results in decreased expression of BAX mRNA], in Stomach, Cell Line, Tumor (PMID 35088190)
- COMMD7 protein promotes the reaction [[[[LINC00852 mRNA results in increased cell-cell signaling via exosome] which results in increased uptake of LINC00852 mRNA] which results in decreased susceptibility to Cisplatin] which results in increased expression of BCL2 mRNA], in Stomach, Cell Line, Tumor (PMID 35088190)
- COMMD7 protein promotes the reaction [[[[LINC00852 mRNA results in increased cell-cell signaling via exosome] which results in increased uptake of LINC00852 mRNA] which results in decreased susceptibility to Cisplatin] which results in increased negative regulation of apoptotic process], in Stomach, Cell Line, Tumor (PMID 35088190)
- COMMD7 protein promotes the reaction [[[[LINC00852 mRNA results in increased cell-cell signaling via exosome] which results in increased uptake of LINC00852 mRNA] which results in decreased susceptibility to Cisplatin] which results in increased positive regulation of cell population proliferation], in Stomach, Cell Line, Tumor (PMID 35088190)
- [[LINC00852 mRNA results in increased cell-cell signaling via exosome] which results in increased uptake of LINC00852 mRNA] which results in decreased susceptibility to Cisplatin, in Stomach, Cell Line, Tumor (PMID 35088190)
- [[[LINC00852 mRNA results in increased cell-cell signaling via exosome] which results in increased uptake of LINC00852 mRNA] which results in decreased susceptibility to Cisplatin] which results in decreased expression of BCL2 mRNA, in Stomach, Cell Line, Tumor (PMID 35088190)
- [[[LINC00852 mRNA results in increased cell-cell signaling via exosome] which results in increased uptake of LINC00852 mRNA] which results in decreased susceptibility to Cisplatin] which results in increased expression of BCL2 mRNA, in Stomach, Cell Line, Tumor (PMID 35088190)
- [[[LINC00852 mRNA results in increased cell-cell signaling via exosome] which results in increased uptake of LINC00852 mRNA] which results in decreased susceptibility to Cisplatin] which results in increased negative regulation of apoptotic process, in Stomach, Cell Line, Tumor (PMID 35088190)
- [[[LINC00852 mRNA results in increased cell-cell signaling via exosome] which results in increased uptake of LINC00852 mRNA] which results in decreased susceptibility to Cisplatin] which results in increased positive regulation of cell population proliferation, in Stomach, Cell Line, Tumor (PMID 35088190)
- Cisplatin results in decreased cell chemotaxis, in MCF-7 Cells (PMID 32619082)
- Cisplatin results in decreased cell chemotaxis, in Urinary Bladder, Cell Line, Tumor (PMID 35279909)
- Cisplatin results in decreased cell chemotaxis, in Hep G2 Cells (PMID 32918990)
- Cisplatin results in decreased cell chemotaxis, in Colon, Cell Line, Tumor (PMID 39053794)
- kang-lai-te promotes the reaction [Cisplatin results in decreased cell chemotaxis], in Hep G2 Cells (PMID 32918990)
- Ropivacaine promotes the reaction [Cisplatin results in decreased cell chemotaxis], in Colon, Cell Line, Tumor (PMID 39053794)
- [Ropivacaine results in increased susceptibility to Cisplatin] which results in decreased cell chemotaxis, in Colon, Cell Line, Tumor (PMID 39053794)
- 7-hydroxystaurosporine inhibits the reaction [Cisplatin results in decreased cell cycle], in Breast, Cell Line, Tumor (PMID 10571245)
- BCL2 protein inhibits the reaction [Tretinoin affects the reaction [Cisplatin results in decreased cell cycle]], in Ovary, Cell Line, Tumor (PMID 12012012)
- Caffeine inhibits the reaction [Cisplatin results in decreased cell cycle], in Bone and Bones, Cell Line, Tumor (PMID 19996588)
- [Cisplatin co-treated with Nifedipine] affects cell cycle, in Cell Line, Tumor (PMID 7841041)
- [Cisplatin co-treated with Sorafenib] results in decreased cell cycle, in Hep G2 Cells (PMID 18819900)
- Cisplatin results in decreased cell cycle, in Hep G2 Cells (PMID 18819900)
- Cisplatin results in decreased cell cycle, in Bone and Bones, Cell Line, Tumor (PMID 19996588)
- Cisplatin results in decreased cell cycle, in Breast, Cell Line, Tumor (PMID 10571245)
- Cisplatin results in decreased cell cycle, in Cell Line, Tumor (PMID 12709826)
- Cisplatin results in decreased cell cycle, in Ovary, Cell Line, Tumor (PMID 12012012)
- Nocodazole inhibits the reaction [7-hydroxystaurosporine inhibits the reaction [Cisplatin results in decreased cell cycle]], in Breast, Cell Line, Tumor (PMID 10571245)
- [Pemetrexed co-treated with Cisplatin] results in decreased cell cycle, in Epithelium, Cell Line, Tumor (PMID 19351772)
- staurosporine aglycone inhibits the reaction [Cisplatin results in decreased cell cycle], in Breast, Cell Line, Tumor (PMID 10571245)
- Tretinoin affects the reaction [Cisplatin results in decreased cell cycle], in Ovary, Cell Line, Tumor (PMID 12012012)
- Valproic Acid promotes the reaction [[Pemetrexed co-treated with Cisplatin] results in decreased cell cycle], in Epithelium, Cell Line, Tumor (PMID 19351772)
- Vorinostat promotes the reaction [[Pemetrexed co-treated with Cisplatin] results in decreased cell cycle], in Epithelium, Cell Line, Tumor (PMID 19351772)
- [Estradiol results in increased susceptibility to Cisplatin] which results in decreased cell cycle G1/S phase transition, in MCF-7 Cells (PMID 28323900)
- 2-aminoethyl diphenylborinate inhibits the reaction [Eicosapentaenoic Acid promotes the reaction [Cisplatin results in increased cell death]], in Brain, Cell Line, Tumor (PMID 35395232)
- (5-(2,4-bis((3S)-3-methylmorpholin-4-yl)pyrido(2,3-d)pyrimidin-7-yl)-2-methoxyphenyl)methanol inhibits the reaction [N-(4-(2-amino-3-chloropyridin-4-yloxy)-3-fluorophenyl)-4-ethoxy-1-(4-fluorophenyl)-2-oxo-1,2-dihydropyridine-3-carboxamide inhibits the reaction [Cisplatin results in increased cell death]], in Breast, Cell Line, Tumor (PMID 24444656)
- Acetylcysteine inhibits the reaction [Cisplatin results in increased cell death], in Cervix Uteri, Cell Line, Tumor (PMID 25478571)
- Acetylcysteine inhibits the reaction [Cisplatin results in increased cell death], in Stomach, Cell Line, Tumor (PMID 27417252)
- [ARIH1 mutant form results in increased susceptibility to Cisplatin] which results in increased cell death, in Lung, Cell Line, Tumor (PMID 25624349)
- [Arsenic Trioxide co-treated with Cisplatin] results in increased cell death, in THP-1 Cells (PMID 29944906)
- [Arsenic Trioxide co-treated with Cisplatin] results in increased cell death, in HL-60 Cells (PMID 29944906)
- [Arsenic Trioxide co-treated with Cisplatin] results in increased cell death, in Blood, Cell Line, Tumor (PMID 29944906)
- [betulin results in decreased susceptibility to Cisplatin] which results in decreased cell death, in A549 Cells (PMID 27447558)
- Buthionine Sulfoximine promotes the reaction [Cisplatin results in increased cell death], in Cervix Uteri, Cell Line, Tumor (PMID 25478571)
- Cimetidine inhibits the reaction [Cisplatin results in increased cell death], in Kidney Tubules, Proximal, Cells, Cultured (PMID 29738843)
- [Cisplatin co-treated with tetraarsenic tetrasulfide] results in increased cell death, in Colon, Cell Line, Tumor (PMID 26586936)
- Cisplatin inhibits the reaction [TNFSF10 protein results in decreased cell death], in HeLa Cells (PMID 19590723)
- Cisplatin promotes the reaction [pyrrolidine dithiocarbamic acid results in increased cell death], in Lung, Cell Line, Tumor (PMID 25070243)
- Cisplatin promotes the reaction [tetraarsenic tetrasulfide results in increased cell death], in Stomach, Cell Line, Tumor (PMID 26586936)
- Cisplatin promotes the reaction [tetraarsenic tetrasulfide results in increased cell death], in HCT116 Cells (PMID 26586936)
- Cisplatin promotes the reaction [Vehicle Emissions results in increased cell death], in HEK293 Cells (PMID 24113306)
- Cisplatin results in increased cell death, in Cell Line, Tumor (PMID 11592233)
- Cisplatin results in increased cell death, in HeLa Cells (PMID 20435919)
- Cisplatin results in increased cell death, in Hep G2 Cells (PMID 17399942, 18383853)
- Cisplatin results in increased cell death, in Mouth, Cell Line, Tumor (PMID 18383853)
- Cisplatin results in increased cell death, in Mammary Glands, Human, Cell Line, Tumor (PMID 10750663)
- Cisplatin results in increased cell death, in Ovary, Cell Line, Tumor (PMID 20935474)
- Cisplatin results in increased cell death, in Cerebrum, Cell Line, Tumor (PMID 11307620)
- Cisplatin results in increased cell death, in HEK293 Cells (PMID 24113306, 27543423, 28959534)
- Cisplatin results in increased cell death, in Testis, Embryonic Stem Cells, Cell Line, Tumor (PMID 23300844)
- Cisplatin results in increased cell death, in MCF-7 Cells (PMID 20473330, 26059411, 28323900)
- Cisplatin results in increased cell death, in Stomach, Cell Line, Tumor (PMID 26586936, 27417252)
- Cisplatin results in increased cell death, in Colon, Cell Line, Tumor (PMID 26586936)
- Cisplatin results in increased cell death, in HCT116 Cells (PMID 26586936, 27616468, 34126102)
- Cisplatin results in increased cell death, in Kidney, Cell Line, Tumor (PMID 26519223, 26723870)
- Cisplatin results in increased cell death, in Cervix Uteri, Cell Line, Tumor (PMID 25478571)
- Cisplatin results in increased cell death, in Breast, Cell Line, Tumor (PMID 24444656, 26059411)
- Cisplatin results in increased cell death, in Liver, Cell Line, Tumor (PMID 27616468)
- Cisplatin results in increased cell death, in Prostate, Cell Line, Tumor (PMID 27543423)
- Cisplatin results in increased cell death, in Kidney Tubules, Proximal, Cells, Cultured (PMID 28959534, 29738843)
- Cisplatin results in increased cell death, in Epithelium, Cell Line (PMID 26059411)
- Cisplatin results in increased cell death, in A549 Cells (PMID 29879412)
- Cisplatin results in increased cell death, in Kidney Tubules, Cell Line (PMID 30452898)
- Cisplatin results in increased cell death, in THP-1 Cells (PMID 29944906)
- Cisplatin results in increased cell death, in HL-60 Cells (PMID 29944906)
- Cisplatin results in increased cell death, in Blood, Cell Line, Tumor (PMID 29944906)
- Cisplatin results in increased cell death, in Fibroblasts, Cell Line, Tumor (PMID 32238696)
- Cisplatin results in increased cell death, in Brain, Cell Line, Tumor (PMID 35395232)
- Curcumin inhibits the reaction [Cisplatin promotes the reaction [Vehicle Emissions results in increased cell death]], in HEK293 Cells (PMID 24113306)
- Curcumin inhibits the reaction [Cisplatin results in increased cell death], in HEK293 Cells (PMID 24113306)
- Curcumin inhibits the reaction [Vehicle Emissions promotes the reaction [Cisplatin results in increased cell death]], in HEK293 Cells (PMID 24113306)
- Decitabine inhibits the reaction [[Estradiol results in increased susceptibility to Cisplatin] which results in increased cell death], in MCF-7 Cells (PMID 28323900)
- Decitabine promotes the reaction [Cisplatin results in increased cell death], in HEK293 Cells (PMID 27543423)
- Deferoxamine inhibits the reaction [Cisplatin results in increased cell death], in HCT116 Cells (PMID 34126102)
- Eicosapentaenoic Acid promotes the reaction [Cisplatin results in increased cell death], in Brain, Cell Line, Tumor (PMID 35395232)
- [Estradiol results in increased susceptibility to Cisplatin] which results in increased cell death, in MCF-7 Cells (PMID 28323900)
- [fatostatin results in decreased susceptibility to Cisplatin] which results in decreased cell death, in A549 Cells (PMID 27447558)
- [Hydrogen Peroxide results in increased cellular response to hydrogen peroxide] affects the reaction [Cisplatin results in increased cell death], in Kidney, Cell Line, Tumor (PMID 26519223)
- [MARVELD1 protein results in increased susceptibility to Cisplatin] which results in increased cell death, in A549 Cells (PMID 27447558)
- N-(4-(2-amino-3-chloropyridin-4-yloxy)-3-fluorophenyl)-4-ethoxy-1-(4-fluorophenyl)-2-oxo-1,2-dihydropyridine-3-carboxamide inhibits the reaction [Cisplatin results in increased cell death], in Breast, Cell Line, Tumor (PMID 24444656)
- [NFE2L2 mutant form results in increased susceptibility to Cisplatin] which results in increased cell death, in Ovary, Cell Line, Tumor (PMID 24817946)
- Nicotine inhibits the reaction [Cisplatin results in increased cell death], in Cell Line, Tumor (PMID 11592233)
- NQO1 mutant form promotes the reaction [Cisplatin results in increased cell death], in Kidney, Cell Line, Tumor (PMID 26723870)
- Oleanolic Acid affects the reaction [Cisplatin results in increased cell death], in Kidney Tubules, Proximal, Cells, Cultured (PMID 28959534)
- Oleanolic Acid affects the reaction [Cisplatin results in increased cell death], in HEK293 Cells (PMID 28959534)
- oltipraz affects the reaction [Cisplatin results in increased cell death], in Kidney Tubules, Proximal, Cells, Cultured (PMID 28959534)
- oltipraz affects the reaction [Cisplatin results in increased cell death], in HEK293 Cells (PMID 28959534)
- Omeprazole inhibits the reaction [Cisplatin results in increased cell death], in Kidney Tubules, Cell Line (PMID 30452898)
- [Sirolimus co-treated with Cisplatin] results in increased cell death, in Pleura, Epithelial Cells, Cell Line, Tumor (PMID 19853261)
- [SND1 mutant form results in increased susceptibility to Cisplatin] which results in increased cell death, in Lung, Cell Line, Tumor (PMID 25940438)
- sulforaphane affects the reaction [Cisplatin results in increased cell death], in Kidney Tubules, Proximal, Cells, Cultured (PMID 28959534)
- sulforaphane affects the reaction [Cisplatin results in increased cell death], in HEK293 Cells (PMID 28959534)
- tangeretin promotes the reaction [Cisplatin results in increased cell death], in HCT116 Cells (PMID 27616468)
- tangeretin promotes the reaction [Cisplatin results in increased cell death], in Liver, Cell Line, Tumor (PMID 27616468)
- tetraarsenic tetrasulfide promotes the reaction [Cisplatin results in increased cell death], in Stomach, Cell Line, Tumor (PMID 26586936)
- tetraarsenic tetrasulfide promotes the reaction [Cisplatin results in increased cell death], in HCT116 Cells (PMID 26586936)
- Topotecan promotes the reaction [Cisplatin results in increased cell death], in Ovary, Cell Line, Tumor (PMID 20935474)
- TP53 protein affects the reaction [Cisplatin results in increased cell death], in Fibroblasts, Cell Line, Tumor (PMID 32238696)
- TRAF2 protein affects the reaction [Cisplatin results in increased cell death], in Fibroblasts, Cell Line, Tumor (PMID 32238696)
- trichostatin A promotes the reaction [Cisplatin results in increased cell death], in Prostate, Cell Line, Tumor (PMID 27543423)
- Vehicle Emissions promotes the reaction [Cisplatin results in increased cell death], in HEK293 Cells (PMID 24113306)
- Acetylcysteine inhibits the reaction [Cisplatin promotes the reaction [[Oxygen deficiency co-treated with eprenetapopt] results in decreased cell growth]], in Lung, Cell Line, Tumor (PMID 29690507)
- Acetylcysteine inhibits the reaction [eprenetapopt promotes the reaction [[Oxygen deficiency co-treated with Cisplatin] results in decreased cell growth]], in Lung, Cell Line, Tumor (PMID 29690507)
- Acetylcysteine inhibits the reaction [[Oxygen deficiency co-treated with Cisplatin] results in decreased cell growth], in Lung, Cell Line, Tumor (PMID 29690507)
- Arsenic Trioxide promotes the reaction [Cisplatin results in decreased cell growth], in Blood, Cell Line, Tumor (PMID 29944906)
- astilbin inhibits the reaction [Cisplatin results in decreased cell growth], in HEK293 Cells (PMID 29471006)
- Cannabidiol promotes the reaction [Cisplatin results in decreased cell growth], in Epithelial Cells, Cell Line, Tumor (PMID 33244087)
- Cisplatin promotes the reaction [Arsenic Trioxide results in decreased cell growth], in Blood, Cell Line, Tumor (PMID 29944906)
- Cisplatin promotes the reaction [Cannabidiol results in decreased cell growth], in Epithelial Cells, Cell Line, Tumor (PMID 33244087)
- Cisplatin promotes the reaction [epigallocatechin gallate results in decreased cell growth], in Lung, Cell Line, Tumor (PMID 27270317)
- Cisplatin promotes the reaction [epigallocatechin gallate results in decreased cell growth], in A549 Cells (PMID 27270317)
- Cisplatin promotes the reaction [[Oxygen deficiency co-treated with eprenetapopt] results in decreased cell growth], in Lung, Cell Line, Tumor (PMID 29690507)
- Cisplatin promotes the reaction [SC-66 compound results in decreased cell growth], in Urinary Bladder, Cell Line, Tumor (PMID 34687144)
- Cisplatin results in decreased cell growth, in Lung, Cell Line, Tumor (PMID 27270317, 29690507)
- Cisplatin results in decreased cell growth, in A549 Cells (PMID 27270317, 29690507)
- Cisplatin results in decreased cell growth, in HEK293 Cells (PMID 29471006)
- Cisplatin results in decreased cell growth, in Kidney Tubules, Cell Line (PMID 30452898)
- Cisplatin results in decreased cell growth, in Neurons, Cell Line, Tumor (PMID 30365942)
- Cisplatin results in decreased cell growth, in Hep G2 Cells (PMID 29890265)
- Cisplatin results in decreased cell growth, in Blood, Cell Line, Tumor (PMID 29944906)
- Cisplatin results in decreased cell growth, in Liver, Cell Line, Tumor (PMID 28073184)
- Cisplatin results in decreased cell growth, in Epithelial Cells, Cell Line, Tumor (PMID 33244087)
- Cisplatin results in decreased cell growth, in Urinary Bladder, Cell Line, Tumor (PMID 34687144)
- epigallocatechin gallate promotes the reaction [Cisplatin results in decreased cell growth], in Lung, Cell Line, Tumor (PMID 27270317)
- epigallocatechin gallate promotes the reaction [Cisplatin results in decreased cell growth], in A549 Cells (PMID 27270317)
- [epigallocatechin gallate results in increased susceptibility to Cisplatin] which results in decreased cell growth, in A549 Cells (PMID 27270317)
- eprenetapopt inhibits the reaction [Oxygen deficiency inhibits the reaction [Cisplatin results in decreased cell growth]], in Lung, Cell Line, Tumor (PMID 29690507)
- eprenetapopt inhibits the reaction [[Oxygen deficiency results in decreased susceptibility to Cisplatin] which results in increased cell growth], in Lung, Cell Line, Tumor (PMID 29690507)
- eprenetapopt promotes the reaction [Cisplatin results in decreased cell growth], in Lung, Cell Line, Tumor (PMID 29690507)
- eprenetapopt promotes the reaction [[Oxygen deficiency co-treated with Cisplatin] results in decreased cell growth], in Lung, Cell Line, Tumor (PMID 29690507)
- [NEAT1 protein affects the susceptibility to Cisplatin] which affects cell growth, in A549 Cells (PMID 30291867)
- Omeprazole inhibits the reaction [Cisplatin results in decreased cell growth], in Kidney Tubules, Cell Line (PMID 30452898)
- [Oxygen deficiency co-treated with Cisplatin] results in decreased cell growth, in Lung, Cell Line, Tumor (PMID 29690507)
- Oxygen deficiency inhibits the reaction [Cisplatin results in decreased cell growth], in Lung, Cell Line, Tumor (PMID 29690507)
- [Oxygen deficiency results in decreased susceptibility to Cisplatin] which results in increased cell growth, in Lung, Cell Line, Tumor (PMID 29690507)
- [Palmitic Acid co-treated with Cisplatin] results in decreased cell growth, in Liver, Cell Line, Tumor (PMID 28073184)
- SC-66 compound promotes the reaction [Cisplatin results in decreased cell growth], in Urinary Bladder, Cell Line, Tumor (PMID 34687144)
- Cisplatin results in increased cell killing, in Breast, Cell Line, Tumor (PMID 21567185)
- IC486241 promotes the reaction [Cisplatin results in increased cell killing], in Breast, Cell Line, Tumor (PMID 21567185)
- Cisplatin results in decreased cell migration, in A549 Cells (PMID 33164868)
- Cisplatin results in decreased cell migration, in Urinary Bladder, Cell Line, Tumor (PMID 35279909)
- Cisplatin results in decreased cell migration, in HeLa Cells (PMID 35569513)
- Cisplatin results in decreased cell migration, in Hep G2 Cells (PMID 32918990)
- kang-lai-te promotes the reaction [Cisplatin results in decreased cell migration], in Hep G2 Cells (PMID 32918990)
- [MIR20A mRNA affects the susceptibility to Cisplatin] which affects cell migration, in Ovary, Cell Line, Tumor (PMID 34990753)
- [RBP1 protein affects the susceptibility to Cisplatin] which affects cell migration, in Ovary, Cell Line, Tumor (PMID 34990753)
- sclareol promotes the reaction [Cisplatin results in decreased cell migration], in A549 Cells (PMID 33164868)
- 2-(4-morpholinyl)-8-phenyl-4H-1-benzopyran-4-one inhibits the reaction [hexabromocyclododecane inhibits the reaction [Cisplatin results in decreased cell population proliferation]], in Hep G2 Cells (PMID 24960055)
- 2-(4-morpholinyl)-8-phenyl-4H-1-benzopyran-4-one inhibits the reaction [hexabromocyclododecane inhibits the reaction [Cisplatin results in decreased cell population proliferation]], in Hepatocytes, Cell Line, Tumor (PMID 24960055)
- 2-(4-morpholinyl)-8-phenyl-4H-1-benzopyran-4-one inhibits the reaction [Polychlorinated Biphenyls inhibits the reaction [Cisplatin results in decreased cell population proliferation]], in Hep G2 Cells (PMID 24960055)
- 2-(4-morpholinyl)-8-phenyl-4H-1-benzopyran-4-one inhibits the reaction [Polychlorinated Biphenyls inhibits the reaction [Cisplatin results in decreased cell population proliferation]], in Hepatocytes, Cell Line, Tumor (PMID 24960055)
- 2-(4-morpholinyl)-8-phenyl-4H-1-benzopyran-4-one promotes the reaction [hexabromocyclododecane inhibits the reaction [Cisplatin results in decreased cell population proliferation]], in Hepatocytes, Cell Line, Tumor (PMID 24960055)
- 2-(4-morpholinyl)-8-phenyl-4H-1-benzopyran-4-one promotes the reaction [Polychlorinated Biphenyls inhibits the reaction [Cisplatin results in decreased cell population proliferation]], in Hepatocytes, Cell Line, Tumor (PMID 24960055)
- 3-amino-6-(4-(methylsulfonyl)phenyl)-N-phenylpyrazine-2-carboxamide promotes the reaction [Cisplatin results in decreased cell population proliferation], in Breast, Cell Line, Tumor (PMID 37802411)
- acetyl-11-ketoboswellic acid promotes the reaction [Cisplatin results in decreased cell population proliferation], in A549 Cells (PMID 32562082)
- acetyl-11-ketoboswellic acid promotes the reaction [Cisplatin results in decreased cell population proliferation], in Lung, Cell Line, Tumor (PMID 32562082)
- Acetylcysteine affects the reaction [[Valproic Acid co-treated with Cisplatin co-treated with Pemetrexed] results in decreased cell population proliferation] (PMID 19351772)
- Acetylcysteine inhibits the reaction [Cisplatin results in decreased cell population proliferation], in Esophagus, Cell Line, Tumor (PMID 24886082)
- Acetylcysteine inhibits the reaction [Cisplatin results in decreased cell population proliferation], in Stomach, Cell Line, Tumor (PMID 27417252)
- Alitretinoin promotes the reaction [Cisplatin results in decreased cell population proliferation], in Pancreas, Cell Line, Tumor (PMID 11590323)
- [Arsenic Trioxide co-treated with Cisplatin] affects cell population proliferation, in Lung, Cell Line, Tumor (PMID 21118639)
- [Bortezomib co-treated with Cisplatin] results in decreased cell population proliferation, in Pancreas (PMID 16357177)
- [Bortezomib co-treated with Cisplatin] results in decreased cell population proliferation, in Ovary, Epithelial Cells, Tumor Cells, Cultured (PMID 19636294)
- Buthionine Sulfoximine inhibits the reaction [Metformin inhibits the reaction [Cisplatin results in decreased cell population proliferation]], in Esophagus, Cell Line, Tumor (PMID 24886082)
- Buthionine Sulfoximine promotes the reaction [Cisplatin results in decreased cell population proliferation], in Esophagus, Cell Line, Tumor (PMID 24886082)
- [Caffeine co-treated with Cisplatin] promotes the reaction [MYC mutant form results in decreased cell population proliferation], in Bone and Bones, Cell Line, Tumor (PMID 19996588)
- Cisplatin affects cell population proliferation, in Stomach, Epithelial Cells, Cell Line (PMID 25684395)
- [Cisplatin co-treated with bufalin] results in decreased cell population proliferation, in A549 Cells (PMID 36924737)
- [Cisplatin co-treated with FASLG protein] results in decreased cell population proliferation (PMID 17574045)
- [Cisplatin co-treated with Sirolimus] results in decreased cell population proliferation, in Cervix Uteri, Cell Line, Tumor (PMID 18058806)
- Cisplatin promotes the reaction [Clodronic Acid results in decreased cell population proliferation], in Thyroid Gland, Cell Line, Tumor (PMID 19448140)
- Cisplatin promotes the reaction [epigallocatechin gallate results in decreased cell population proliferation], in A549 Cells (PMID 27270317)
